Organisms with evidence: Bacillus halodurans [Jenkins07], Bacillus subtilis subtilis 168 [Jenkins07], Pyrococcus furiosus [Benach05], Saccharomyces cerevisiae [French11]
Source: MetaCyc

Reaction steps:
1. formylaminopyrimidine + H2O => aminomethylpyrimidine + formate (EC 3.5.1.-)
   enzyme: formylaminopyrimidine deformylase [Bacillus halodurans], encoded by ylmB (BH2678)
2. aminomethylpyrimidine + H2O => 4-amino-2-methyl-5-pyrimidinemethanol + ammonium (EC 3.5.99.2)
   enzyme: aminopyrimidine aminohydrolase [Arabidopsis thaliana], encoded by TH2 (At5g32470); located in cytosol
   enzyme: aminomethylpyrimidine amidohydrolase [Bacillus subtilis], encoded by tenA (BSU11650)
   enzyme: thiaminase II [Saccharomyces cerevisiae], encoded by THI20 (YOL055C)

Genes (4): ylmB, TH2, tenA, THI20

This is the pathway base-degraded thiamine salvage

Identifier: PWY-6899
Synonyms: formylaminopyrimidine salvage; base-degraded thiamin salvage
Pathway class: Thiamine Diphosphate Salvage
Linked pathways: 4-amino-2-methyl-5-pyrimidinemethanol -> hydroxymethylpyrimidine salvage
Expected taxonomic range: Fungi; Archaea; Bacteria
Key reactions: thiaminase II
References: PMID 15858269, 21904031, 13243520, 15967475, 17618314, 18054064, 15326535, 18028398

Summary:
General Background

Thiamin diphosphate, also known as vitamin B1, is known to play a fundamental role in energy metabolism. It is an essential cofactor for a variety of enzymes such as transketolase, pyruvate dehydrogenase, pyruvate decarboxylase, and α-ketoglutarate dehydrogenase [PMID 15326535]. Its discovery followed from the original early research on the anti-beriberi factor found in rice bran. Beriberi, a neurological disease, was particularly prevalent in Asia, where the refining of rice resulted in the removal of the thiamin-containing husk [Begley96]. Thiamin is synthesized de novo by microorganisms, plants and some lower eukaryotes (e.g. Plasmodium ), but not by higher eukaryotes, which must obtain it through their diet.

About This Pathway

Since the de novo biosynthesis of thiamin diphosphate is a very complex process, many organisms possess various salvage pathways that enable them to rescue thiamin fragments obtained from the environment. This pathway describes the salvage of base-degraded thiamin compounds, and starts with formylaminopyrimidine, a compound that is generated by base-mediated degradation of the thiazolium moiety of thiamin [PMID 17618314].

Formylaminopyrimidine is transported into the cell and deformylated by N-formyl-4-amino-5-aminomethyl-2-methylpyrimidine deformylase (ylmB). The resulting aminomethylpyrimidine is converted to hydroxymethylpyrimidine (HMP) by 4-amino-5-aminomethyl-2-methylpyrimidine hydrolase (TenA, thiaminase II). The salvaged HMP is then phosphorylated to form 4-amino-2-methyl-5-diphosphomethylpyrimidine, which is incorporated into the de novo thiamin biosynthetic pathway [PMID 18054064].

In Saccharomyces cerevisiae the trifunctional fusion protein THI20p is also able to hydrolyze aminomethylpyrimidine to form hydroxymethylpyrimidine in this salvage pathway. The enzyme which exhibits HMP/HMP-P kinase and thiaminase II activity was a puzzle for a long time as it apparently fuses thiamin biosynthetic and degradation activities in one enzyme. However, those activities, encoded by several monomers in bacteria, fit well in the thiamin salvage pathway as they hydrolyze thiamin and similar compounds, e.g. aminomethylpyrimidine to hydroxymethylpyrimidine which is immediately phosphorylated by the HMP/HMP-P kinase activity of the same protein [PMID 15967475, 18028398, 21904031].

The key enzyme in this pathway, thiaminase II, was considered a thiamin degradation enzyme for a long time after its discovery [PMID 13243520], since it is able to catalyze the hydrolysis of thiamine to its thiazole and pyrimidine components. Its true nature as a salvage enzyme was revealed only five decades later [PMID 17618314].
